Ackermannviridae homing endonuclease
KEGG ortholog K27230

## Functional classification
- KEGG Orthology (KO) > Not Included in Pathway or Brite > Unclassified: genetic information processing > Viral proteins
